Reaction: aspartic acid (MNXM1364495) [side 1] + ATP (MNXM3) [side 1] = aspartic acid (MNXM1364495) [side 2] + ADP (MNXM40333) [side 1]
Not balanced or not checked. Transport between compartments.

The same reaction in each source database:
- ModelSEED: ATP [inside] + Aspartate [inside] = ADP [inside] + Aspartate [outside]

Names: JM_Cre_631

Source identifiers: ModelSEED rxn34112
MetaNetX MNXR180564
